A compound

[Properties]
Formula: C20H18O7
Exact mass: 370.1053
Mol weight: 370.35

[Classification]
Dietary phytochemicals [br08012.html] > Other phytochemicals

The compound described above: Sesaminol
KEGG compound C22597

[Cross-references]
PubChem: 497619956
